Reaction: streptothricin F + H2O = streptothricin F acid
Mass and charge balanced.
Compounds:
- streptothricin F (MNXM4832; chebi:60822), C19H37N8O8, charge 3, SMILES NC(=O)O[C@@H]1[C@@H](O)[C@@H](NC(=O)C[C@@H]([NH3+])CCC[NH3+])[C@H](/[NH+]=C2\N[C@@H]3[C@H](O)CNC(=O)[C@H]3N2)O[C@@H]1CO
- H2O (WATER; mnx:WATER), H2O, charge 0, SMILES [H]O[H]
- streptothricin F acid (MNXM5301; chebi:60838), C19H39N8O9, charge 3, SMILES NC(=O)O[C@@H]1[C@@H](O)[C@@H](NC(=O)C[C@@H]([NH3+])CCC[NH3+])[C@H](/[NH+]=C2\N[C@H]([C@H](O)C[NH3+])[C@@H](C(=O)[O-])N2)O[C@@H]1CO

The same reaction in each source database:
- KEGG: Streptothricin F + H2O <=> Streptothricin F acid
- MetaCyc: streptothricin F + H2O = streptothricin F acid
- Rhea: streptothricin F + H2O = streptothricin F acid
- ModelSEED: H2O + Streptothricin F = streptothricin F acid

Names: streptothricin-F hydrolase; R09657; streptothricin hydrolase; sttH (gene name)
EC numbers: 3.5.2.19 (streptothricin hydrolase)
Source identifiers: KEGG R09657, MetaCyc RXN-11751, Rhea 28138, ModelSEED rxn16500
MetaNetX MNXR113071
